Olfr235 (MGI:MGI:3030069)
GO-CAM causal activity model. Organism: Mus musculus.

Annotated activities:
- Or5an11 acts causally upstream of or within G protein-coupled receptor signaling pathway [sequence alignment: PMID 14611657]
- Or5an11 acts causally upstream of or within sensory perception of smell [sequence alignment: PMID 14611657]
- Or5an11 has olfactory receptor activity [sequence alignment: PMID 14611657]
Other statements:
- Or5an11 (located in membrane) [sequence alignment: PMID 14611657]